Serpina3k (MGI:MGI:98377)
Organism: Mus musculus
Type: Gene Ontology causal activity model

Annotated activities:
- Serpina3k acts causally upstream of or within response to peptide hormone [direct assay: PMID 15795238]
- Serpina3k acts causally upstream of or within response to cytokine (occurs in bone marrow) [direct assay: PMID 15795238]
- Serpina3k has protein binding; input Rabl2; occurs in testis [physical interaction: PMID 23055941]